creatine phosphate biosynthesis

Source: MetaCyc pathway diagram

Identifier: PWY-6158

Processes:
1. ATP + creatine <=> ADP + H+ + Nω-phosphocreatine
   catalysed by: uMtCK; BB (needs or is activated by Mg2+) (inhibited by 4-hydroxy-2-nonenal); sMtCK; MM; MB (creatine kinase M-type subunit, creatine kinase B-type subunit)
